MNXR144162: RXNQT-4325.c

Reaction: 5-(methylsulfanyl)pentyl-desulfoglucosinolate (MNXM10336) + UDP (MNXM1102128) + H(+) (MNXM1) = UDP-alpha-D-glucose (MNXM1364019) + (Z)-omega-(methylsulfanyl)hexyl-thiohydroximate (MNXM8198)
Mass and charge balanced.
Compounds:
- 5-(methylsulfanyl)pentyl-desulfoglucosinolate (MNXM10336; metacycM:CPDQT-285), C13H25NO6S2, charge 0, SMILES CSCCCCC/C(=N/O)S[C@@H]1O[C@H](CO)[C@@H](O)[C@H](O)[C@H]1O
- UDP (MNXM1102128; chebi:58223), C9H11N2O12P2, charge -3, SMILES O=C1C=CN([C@@H]2O[C@H](COP(=O)([O-])OP(=O)([O-])[O-])[C@@H](O)[C@H]2O)C(=O)N1
- H(+) (MNXM1; mnx:PROTON), H, charge 1, SMILES [H+]
- UDP-alpha-D-glucose (MNXM1364019; chebi:58885), C15H22N2O17P2, charge -2, SMILES O=C1C=CN([C@@H]2O[C@H](COP(=O)([O-])OP(=O)([O-])O[C@H]3O[C@H](CO)[C@@H](O)[C@H](O)[C@H]3O)[C@@H](O)[C@H]2O)C(=O)N1
- (Z)-omega-(methylsulfanyl)hexyl-thiohydroximate (MNXM8198; metacycM:CPDQT-412), C7H15NOS2, charge 0, SMILES CSCCCCC/C(S)=N/O
EC numbers: 2.4.1.195 (N-hydroxythioamide S-beta-glucosyltransferase)

The same reaction in each source database:
- MetaCyc RXNQT-4325: UDP-alpha-D-glucose + (Z)-omega-(methylsulfanyl)hexyl-thiohydroximate => H+ + 5-(methylsulfanyl)pentyl-desulfoglucosinolate + UDP
- ModelSEED rxn27048 (RXNQT-4325.c): H+ + 6-methylthiohexylhydroximate + UDP-GLUCOSE = UDP + 5-methylthiopentyldesulfoglucosinolate
- ModelSEED rxn37540 (RXNQT-4325.c.metaexp.CPD-12575): UDP-glucose + H+ + 6-methylthiohexylhydroximate = UDP + 5-methylthiopentyldesulfoglucosinolate
